TRIOBP
Type: protein
Organism: Homo sapiens
Identifier: Q9H2D6
Protein name: TRIO and F-actin-binding protein

Curated causal relations that act on it:
1. GNAQ (Guanine nucleotide-binding protein G(q) subunit alpha) up-regulates the activity of TRIOBP by binding.
  Evidence (PMID 17606614; in vitro): We show that the C-terminal Rho-specific DH-PH cassette of Trio is similarly activated by Galpha(q)
2. PLK1 (Serine/threonine-protein kinase PLK1) up-regulates TRIOBP by phosphorylation at Thr2229 (QAEEREHtLRRCQQE), Thr447 (ASSPSRAtRDNPTTS).
  Evidence (PMID 22820163; Homo sapiens): Here we show that tara is a novel polo-like kinase 1 (plk1) target protein. Plk1 interacts with and phosphorylates tara in vivo and in vitro. Actually, the thr-457 in tara was a bona fide in vivo phosphorylation site for plk1. Interestingly, we found that the centrosomal localization of tara depended on the thr-457 phosphorylation and the kinase activity of plk1
3. HECTD3 (E3 ubiquitin-protein ligase HECTD3) destabilizes TRIOBP by polyubiquitination.
  Evidence (PMID 18194665; Homo sapiens, HEK-293 cell): Here, we identify a novel Tara-binding protein HECTD3, a putative member of HECT E3 ubiquitin ligases. HECTD3 directly binds Tara in vitro and forms a complex with Tara in vivo. Overexpression of HECTD3 enhances the ubiquitination of Tara in vivo and promotes the turnover of Tara, whereas depletion of HECTD3 by small interfering RNA decreases Tara degradation.